anatoxin a
Homo sapiens, Comparative Toxicogenomics Database, MeSH C509783

Interactions in context:
- anatoxin a promotes the reaction [Tretinoin results in increased expression of CHAT mRNA] (PMID 38070836)
- [anatoxin a co-treated with Tretinoin] results in increased expression of GFAP mRNA (PMID 38070836)
- [anatoxin a co-treated with Tretinoin] results in decreased expression of MAP2 protein (PMID 38070836)
- anatoxin a promotes the reaction [Tretinoin results in decreased expression of NES mRNA] (PMID 38070836)
- anatoxin a promotes the reaction [Tretinoin results in decreased expression of PAX6 mRNA] (PMID 38070836)
- anatoxin a inhibits the reaction [Tretinoin results in decreased expression of S100B protein] (PMID 38070836)
- anatoxin a promotes the reaction [Tretinoin results in decreased expression of SOX2 mRNA] (PMID 38070836)
- [anatoxin a co-treated with Tretinoin] affects the expression of TUBB3 protein (PMID 38070836)

Effects on cell and tissue processes:
- anatoxin a results in increased negative regulation of neuron differentiation, in Neurons (PMID 38070836)
